Candidate Homo sapiens genes, from OCR of the figure and alias matching: ACE2, TMPRSS2

Caption: A simplified scheme of the life cycle of SARS-CoV-2 inside the host cell (with organ injury in COVID-19). (1) SARS-CoV-2 requires activation by the serine protease TMPRSS2 for optimal cell entry and the viral Spike glycoprotein of the virion binds to the cellular receptor ACE2 and enters target cells through an endosomal pathway. (2) Following the entry of the virus into the host cell, the viral RNA is released into cytoplasm. (3) After release of the viral genome the viral polymerase protein is translated from the genomic RNA. (4) Replication occurs and new ssRNA(+) are synthesized. (5) In transcription, a nested set of sub-genomic RNAs (sgRNAs) is produced (6) Viral structural proteins (S, E, and M) are translated from the RNA inserted into the endoplasmic reticulum, N in citoplasm and move to the endoplasmic reticulum-Golgi intermediate compartment. (7) The viral proteins formed in ER migrate to the Golgi apparatus and are assembled with the nucleocapsid. (8) Formation of mature virion. Finally, (9) the virions are released via the constitutive exocytic pathway out of the cell. In the SARS-CoV-2 infection multi-organ are injured in COVID-19 patients. S, spike protein; E, envelope protein; M, membrane protein; N, nucleocapsid protein; ER, endoplasmic reticulum. This figure was created using Servier Medical Art templates, which are licensed under a Creative Commons Attribution 3.0 Unported License; https://smart.servier.com
Paper: ACE2: the molecular doorway to SARS-CoV-2. Miriam Marlene Medina-Enríquez, et al. Cell Biosci. 2020;10:148. PMC7772801, F3
Pathway figure: Simplified scheme of the life cycle of SARS-CoV-2 inside the host cell (with organ injury in COVID-19)
